Organism: Salmonella heidelberg (strain SL476)

Sub-pathway: (S)-tetrahydrodipicolinate from L-aspartate
Step 4 of 4: 4-hydroxy-tetrahydrodipicolinate reductase, gene dapB (SeHA_C0068), UniProt B4TIG4, EC 1.17.1.8
  (S)-2,3,4,5-tetrahydrodipicolinate + NAD(+) + H2O = (2S,4S)-4-hydroxy-2,3,4,5-tetrahydrodipicolinate + NADH + H(+) [RHEA:35323]
  (S)-2,3,4,5-tetrahydrodipicolinate + NADP(+) + H2O = (2S,4S)-4-hydroxy-2,3,4,5-tetrahydrodipicolinate + NADPH + H(+) [RHEA:35331]
  Location: Cytoplasm
  Function: Catalyzes the conversion of 4-hydroxy-tetrahydrodipicolinate (HTPA) to tetrahydrodipicolinate.
  Evidence for the pathway: by sequence model

Sub-pathway: LL-2,6-diaminopimelate from (S)-tetrahydrodipicolinate (succinylase route)
Step 1 of 3: 2,3,4,5-tetrahydropyridine-2,6-dicarboxylate N-succinyltransferase, gene dapD (SeHA_C0250), UniProt B4TK41, EC 2.3.1.117
  (S)-2,3,4,5-tetrahydrodipicolinate + succinyl-CoA + H2O = (S)-2-succinylamino-6-oxoheptanedioate + CoA [RHEA:17325]
  Location: Cytoplasm
  Evidence for the pathway: by sequence model
Step 3 of 3: Succinyl-diaminopimelate desuccinylase, gene dapE (SeHA_C2742), UniProt B4TD58, EC 3.5.1.18
  N-succinyl-(2S,6S)-2,6-diaminopimelate + H2O = (2S,6S)-2,6-diaminopimelate + succinate [RHEA:22608]
  Cofactors: Zn(2+), Co(2+)
  Evidence for the pathway: by sequence model

Sub-pathway: DL-2,6-diaminopimelate from LL-2,6-diaminopimelate
Step 1 of 1: Diaminopimelate epimerase, gene dapF (SeHA_C4275), UniProt B4TB37, EC 5.1.1.7
  (2S,6S)-2,6-diaminopimelate = meso-2,6-diaminopimelate [RHEA:15393]
  Location: Cytoplasm
  Function: Catalyzes the stereoinversion of LL-2,6-diaminopimelate (L,L-DAP) to meso-diaminopimelate (meso-DAP), a precursor of L-lysine and an essential component of the bacterial peptidoglycan.
  Evidence for the pathway: by sequence model

Pathway: L-lysine biosynthesis via DAP pathway (amino-acid biosynthesis) in Salmonella heidelberg (strain SL476).
